Candidate Homo sapiens genes, from OCR of the figure and alias matching: MIR367, SKI, MST1, SAV1, LATS1, LATS2, PITX2, ERBB2, SRC, SHH, SMO, GLI1, GLI2
Candidate Mus musculus genes, from OCR of the figure and alias matching: Ski, Mst1, Sav1, Lats1, Lats2, Pitx2, Yaa, Erbb2, Src, Shh, Smo, dm, Gli1, Gli2

Caption: a Hippo/YAP signaling pathway and targeted therapy after MI. Canonical and noncanonical Hippo pathways are vital mechanisms of homeostasis, repair, and regeneration in the heart. In canonical Hippo/YAP, when the pathway turns “on”, the activated MST, SAV, LATS, and MOB leads phosphorylated YAP/TAZ detained in the cytoplasm or degraded, progressively. In contrast, the pathway turns “off” up-regulating the coaction of YAP/TAZ and other transcription factors. MST1/2 mammalian sterile 20-like kinases 1/2, SAV1 salvador family protein 1, LATS1/2 large tumor suppressors 1/2, MOB1A/1B Mps one binder kinase activator-like 1A/1B, YAP Yes-associated protein, TAZ PDZ-binding motif. b Sonic Hedgehog signaling pathway and its correlated intervention after MI. Shh Sonic Hedgehog, Ptc Patched, Smo smoothened, Gli glioma-associated oncogene homolog, TMP tetramethylpyrazine, AGS astragaloside
Paper: Signaling pathways and targeted therapy for myocardial infarction. Qing Zhang, et al. Signal Transduct Target Ther. 2022;7:78. PMC8913803, F7
Pathway figure: Signaling pathways and targeted therapy for myocardial infarction
